One subsystem of iAF692, a genome-scale metabolic model of Methanosarcina barkeri str. Fusaro: 46 reactions and 33 genes.

1. Acetyl-CoA C-acetyltransferase, EC 2.3.1.9
   2 Acetyl-CoA -> Acetoacetyl-CoA + CoA  (cytosol)
   Genes: Mbar_A0550

2. Hydroxymethylglutaryl CoA synthase, EC 2.3.3.10
   Acetoacetyl-CoA + Acetyl-CoA + H2O -> CoA + H+ + Hydroxymethylglutaryl CoA  (cytosol)
   Genes: Mbar_A0551

3. Hydroxymethylglutaryl CoA reductase, EC 1.1.1.34
   2 H+ + Hydroxymethylglutaryl CoA + 2 NADPH -> CoA + R Mevalonate + 2 NADP+  (cytosol)
   Genes: Mbar_A1972

4. Mevalonate kinase  atp, EC 2.7.1.36
   ATP + R Mevalonate -> R 5 Phosphomevalonate + ADP + H+  (cytosol)
   Genes: Mbar_A1421

5. Phosphomevalonate kinase, EC 2.7.4.2
   R 5 Phosphomevalonate + ATP -> R 5 Diphosphomevalonate + ADP  (cytosol)

6. Diphosphomevalonate decarboxylase, EC 4.1.1.33
   R 5 Diphosphomevalonate + ATP -> ADP + CO2 + Isopentenyl diphosphate + Phosphate  (cytosol)

7. Dimethylallyltranstransferase, EC 2.5.1.1
   Dimethylallyl diphosphate + Isopentenyl diphosphate -> Geranyl diphosphate + Diphosphate  (cytosol)
   Genes: Mbar_A1417

8. Geranyltranstransferase, EC 2.5.1.10
   Geranyl diphosphate + Isopentenyl diphosphate -> Farnesyl diphosphate + Diphosphate  (cytosol)
   Genes: Mbar_A1417 or Mbar_A1074 or Mbar_A2346 or Mbar_A0263

9. Farnesyltranstransferase, EC 2.5.1.29
   Farnesyl diphosphate + Isopentenyl diphosphate -> Geranylgeranyl diphosphate + Diphosphate  (cytosol)
   Genes: Mbar_A0394 or Mbar_A2346 or Mbar_A1074 or Mbar_A0263

10. DGGGPS
   Geranylgeranyl diphosphate + (S)-3-O-geranylgeranylglyceryl phosphate -> Digeranylgeranylglyceryl phosphate + Diphosphate  (cytosol)

11. CDGGGS
   CTP + Digeranylgeranylglyceryl phosphate + H+ -> CDP-2,3-digeranylgeranyl-sn-glycerol + Diphosphate  (cytosol)

12. CDGGGPP3
   CDP-2,3-digeranylgeranyl-sn-glycerol + Glycerol 1-phosphate -> CMP + 2,3-di-O-geranyl-sn-glycerol-1-phospho-3'-sn-glycerol phosphate + H+  (cytosol)
   Genes: Mbar_A1250

13. DGGPGP
   2,3-di-O-geranyl-sn-glycerol-1-phospho-3'-sn-glycerol phosphate + H2O -> 2,3-di-O-geranyl-sn-glycerol-1-phospho-3'-sn-glycerol + Phosphate  (cytosol)
   Genes: Mbar_A3582

14. ATGH
   2,3-di-O-geranyl-sn-glycerol-1-phospho-3'-sn-glycerol + 8 H+ + 8 NADPH -> 2,3-di-O-phytanyl-sn-glycerol-1-phospho-3'-sn-glycerol + 8 NADP+  (cytosol)
   Genes: Mbar_A1604 or Mbar_A1602 or Mbar_A1603 or Mbar_A3422

15. CDGGGSAT
   CDP-2,3-digeranylgeranyl-sn-glycerol + L-Serine -> CMP + 2,3-di-O-geranylgeranyl-sn-glyceroserine + H+  (cytosol)
   Genes: Mbar_A0874

16. ATSH
   2,3-di-O-geranylgeranyl-sn-glyceroserine + 8 H+ + 8 NADPH -> 2,3-O-phytanyl-sn-glycero-1-phosphoserine + 8 NADP+  (cytosol)
   Genes: Mbar_A1604 or Mbar_A1602 or Mbar_A1603 or Mbar_A3422

17. ASD
   2,3-O-phytanyl-sn-glycero-1-phosphoserine + H+ -> CO2 + 2,3-O-phytanyl-sn-glycero-1-phosphoethanolamine  (cytosol)
   Genes: Mbar_A0875

18. CDGGIPT
   CDP-2,3-digeranylgeranyl-sn-glycerol + Myo-Inositol -> CMP + 2,3-di-O-geranyl-sn-glycero-1-phospho-myo-inositol + H+  (cytosol)
   Genes: Mbar_A1498

19. ATIH
   2,3-di-O-geranyl-sn-glycero-1-phospho-myo-inositol + 8 H+ + 8 NADPH -> 2,3-O-phytanyl-sn-glycero-1-phospho-myo-inositol + 8 NADP+  (cytosol)
   Genes: Mbar_A1604 or Mbar_A1602 or Mbar_A1603 or Mbar_A3422

20. AGAIAGT
   2,3-O-phytanyl-sn-glycero-1-phospho-myo-inositol + UDP-N-acetyl-D-glucosamine -> N-Acetyl-D-glucosaminyl archaetidylinositol + H+ + UDP  (cytosol)
   Genes: Mbar_A1731

21. AGAID
   N-Acetyl-D-glucosaminyl archaetidylinositol + H2O -> Acetate + Glucosaminyl archaetidyl-myo-inositol  (cytosol)
   Genes: Mbar_A0408

22. GGGPS
   Geranylgeranyl diphosphate + Glycerol 1-phosphate -> (S)-3-O-geranylgeranylglyceryl phosphate + Diphosphate  (cytosol)
   Genes: Mbar_A0675

23. DGGGPS2
   3-hydroxy-geranylgeranyl diphosphate + (S)-3-O-geranylgeranylglyceryl phosphate -> 2-O-(3'-hydroxy)geranyl-3-O-geranyl-sn-glycerol + Diphosphate  (cytosol)

24. CDGGGS2
   2-O-(3'-hydroxy)geranyl-3-O-geranyl-sn-glycerol + CTP + H+ -> CDP-2-O-(3'-hydroxy)geranyl-3-O-geranyl-sn-glycerol + Diphosphate  (cytosol)

25. CDGGGPP4
   CDP-2-O-(3'-hydroxy)geranyl-3-O-geranyl-sn-glycerol + Glycerol 1-phosphate -> 2-O-(3'-hydroxy)geranyl-3-O-geranyl-sn-glycerol-1-phospho-3'-sn-glycerol phosphate + CMP + H+  (cytosol)
   Genes: Mbar_A1250

26. DGGPGP2
   2-O-(3'-hydroxy)geranyl-3-O-geranyl-sn-glycerol-1-phospho-3'-sn-glycerol phosphate + H2O -> 2-O-(3'-hydroxy)geranyl-3-O-geranyl-sn-glycerol-1-phospho-3'-sn-glycerol + Phosphate  (cytosol)
   Genes: Mbar_A3582

27. HATGH
   2-O-(3'-hydroxy)geranyl-3-O-geranyl-sn-glycerol-1-phospho-3'-sn-glycerol + 7 H+ + 7 NADPH -> 2-O-(3'-hydroxy)phytanyl-3-O-phytanyl-sn-glycerol-1-phospho-3'-sn-glycerol + 7 NADP+  (cytosol)
   Genes: Mbar_A1604 or Mbar_A1602 or Mbar_A1603 or Mbar_A3422

28. CDGGGSAT2
   CDP-2-O-(3'-hydroxy)geranyl-3-O-geranyl-sn-glycerol + L-Serine -> 2-O-(3'-hydroxy)geranyl-3-O-geranyl-sn-glyceroserine + CMP + H+  (cytosol)
   Genes: Mbar_A0874

29. HATSH
   2-O-(3'-hydroxy)geranyl-3-O-geranyl-sn-glyceroserine + 7 H+ + 7 NADPH -> 2-O-(3'-hydroxy)phytanyl-3-O-phytanyl-sn-glycero-l-phosphoserine + 7 NADP+  (cytosol)
   Genes: Mbar_A1604 or Mbar_A1602 or Mbar_A1603 or Mbar_A3422

30. HASD
   2-O-(3'-hydroxy)phytanyl-3-O-phytanyl-sn-glycero-l-phosphoserine + H+ -> 2-O-(3'-hydroxy)phytanyl-3-O-phytanyl-sn-glycero-l-phosphoethanolamine + CO2  (cytosol)
   Genes: Mbar_A0875

31. CDGGIPT2
   CDP-2-O-(3'-hydroxy)geranyl-3-O-geranyl-sn-glycerol + Myo-Inositol -> 2-O-(3'hydroxy)geranyl-3-O-geranyl-sn-glycero-1-phospho-myo-inositol + CMP + H+  (cytosol)
   Genes: Mbar_A1498

32. HATIH
   2-O-(3'hydroxy)geranyl-3-O-geranyl-sn-glycero-1-phospho-myo-inositol + 7 H+ + 7 NADPH -> 2-O-(3'-hydroxyl)phytanyl-3-O-phytanyl-sn-glycero-1-phospho-myo-inositol + 7 NADP+  (cytosol)
   Genes: Mbar_A1604 or Mbar_A1602 or Mbar_A1603 or Mbar_A3422

33. DMATT2
   Isopentenyl diphosphate + Methyl-3-hydroxyl diphosphate -> 3-hydroxy-geranyl diphsophate + Diphosphate  (cytosol)
   Genes: Mbar_A1417

34. GRTT2
   3-hydroxy-geranyl diphsophate + Isopentenyl diphosphate -> 3-hydroxy-farnesyl diphosphate + Diphosphate  (cytosol)
   Genes: Mbar_A1417 or Mbar_A2346 or Mbar_A1074 or Mbar_A0263

35. FRTT2
   3-hydroxy-farnesyl diphosphate + Isopentenyl diphosphate -> 3-hydroxy-geranylgeranyl diphosphate + Diphosphate  (cytosol)
   Genes: Mbar_A0394 or Mbar_A2346 or Mbar_A1074 or Mbar_A0263

36. DPMVD2
   R 5 Diphosphomevalonate + H+ -> CO2 + Methyl-3-hydroxyl diphosphate  (cytosol)

37. Glucosamine-1-phosphate N-acetyltransferase, EC 2.3.1.4, 2.3.1.157
   Acetyl-CoA + D-Glucosamine 1-phosphate -> N-Acetyl-D-glucosamine 1-phosphate + CoA + H+  (cytosol)
   Genes: Mbar_A2023 or Mbar_A2020

38. UDP-N-acetylglucosamine diphosphorylase, EC 2.7.7.23
   N-Acetyl-D-glucosamine 1-phosphate + H+ + UTP -> Diphosphate + UDP-N-acetyl-D-glucosamine  (cytosol)
   Genes: Mbar_A2020 or Mbar_A2023

39. UDP-N-acetylglucosamine 2-epimerase, EC 5.1.3.14
   UDP-N-acetyl-D-glucosamine <-> UDP-N-acetyl-D-mannosamine  (cytosol)
   Genes: Mbar_A0052 or Mbar_A2140

40. UDP-N-acetyl-D-glucosamine 2-epimerase (Hydrolysis), EC 5.1.3.7, 5.1.3.14, 3.2.1.183
   H2O + UDP-N-acetyl-D-glucosamine <-> N-Acetyl-D-mannosamine + H+ + UDP  (cytosol)
   Genes: Mbar_A0052 or Mbar_A2140

41. G1PDH
   Dihydroxyacetone phosphate + H+ + NADH <-> Glycerol 1-phosphate + NAD+  (cytosol)
   Genes: Mbar_A0291

42. Glucose-1-phosphate thymidylyltransferase, EC 2.7.7.24
   DTTP + D-Glucose 1-phosphate + H+ -> DTDPglucose + Diphosphate  (cytosol)
   Genes: Mbar_A0233

43. DTDPglucose 4,6-dehydratase, EC 4.2.1.46
   DTDPglucose -> DTDP-4-dehydro-6-deoxy-D-glucose + H2O  (cytosol)
   Genes: Mbar_A0231 or Mbar_A0036

44. DTDP-4-dehydrorhamnose 3,5-epimerase, EC 5.1.3.13
   DTDP-4-dehydro-6-deoxy-D-glucose -> DTDP-4-dehydro-6-deoxy-L-mannose  (cytosol)
   Genes: Mbar_A0230 or Mbar_A1887

45. DTDP-4-dehydrorhamnose reductase, EC 1.1.1.133
   DTDP-4-dehydro-6-deoxy-L-mannose + H+ + NADPH -> DTDP-L-rhamnose + NADP+  (cytosol)
   Genes: Mbar_A0232

46. Phosphoglucosamine mutase, EC 5.4.2.10
   D-Glucosamine 1-phosphate <-> D-Glucosamine 6-phosphate  (cytosol)
   Genes: Mbar_A2021

Genes: Mbar_A1604, Mbar_A1602, Mbar_A1603, Mbar_A3422, Mbar_A0550, Mbar_A1731, Mbar_A0408, Mbar_A1250, Mbar_A0874, Mbar_A1498, Mbar_A3582, Mbar_A0875, Mbar_A1417, Mbar_A0675, Mbar_A0394, Mbar_A2346, Mbar_A1074, Mbar_A0263, Mbar_A2023, Mbar_A2020, Mbar_A0291, Mbar_A0233, Mbar_A1972, Mbar_A0551, Mbar_A1421, Mbar_A0230, Mbar_A1887, Mbar_A0232, Mbar_A0231, Mbar_A0036, Mbar_A2021, Mbar_A0052, Mbar_A2140

Subsystem: Lipid & Cell Wall Metabolism